# Tibolone (JAN/USAN/INN)
KEGG drug D01639

Properties:
  Formula: C21H28O2
  Exact mass: 312.2089
  Mol weight: 312.44

Efficacy:
  Replenisher (estrogen), Estrogen receptor agonist

Targets:
  NR3A1 (ESR1)

Pathways of the targets:
  Estrogen signaling pathway (hsa04915)

Interactions:
  Drug interaction

Class:
  Hormonal agent
  DG01986  Estrogen
  DG01584  Estrogen receptor agonist

Classification:
  Anatomical Therapeutic Chemical (ATC) classification > G GENITO URINARY SYSTEM AND SEX HORMONES > G03 SEX HORMONES AND MODULATORS OF THE GENITAL SYSTEM > G03C ESTROGENS > G03CX Other estrogens > G03CX01 Tibolone
  Drug groups > Hormonal agent > DG01986  Estrogen
  Drug groups > Hormonal agent > DG01584  Estrogen receptor agonist
  Target-based classification of drugs > Nuclear receptors > Estrogen like receptors > Estrogen receptor > NR3A1 (ESR1)

Comment:
  selective estrogen receptor modulators (SERMs)
  Menopausal symptoms suppressant
  ATC code: G03CX01

Cross-references:
  CAS: 5630-53-5
  PubChem: 7848702
  ChEBI: 32223
  LigandBox: D01639
  J-GLOBAL: J8.033K
